MNXR204100: reaction in the MetaNetX namespace

Reaction: sphing-4-enine (MNXM1364421) + R total (MNXM1563866) = N-acylsphingosine (MNXM1563937) + H2O (WATER)
Not balanced or not checked.
Compounds:
- sphing-4-enine (MNXM1364421; chebi:57756), C18H38NO2, charge 1, SMILES CCCCCCCCCCCCC/C=C/[C@@H](O)[C@@H]([NH3+])CO
- R total (MNXM1563866; vmhM:Rtotal), CO2*, charge -1, SMILES [*]C(=O)[O-]
- N-acylsphingosine (MNXM1563937; vmhM:crm_hs), C19H36NO3*, charge 0, SMILES [*]C(=O)N[C@@H](CO)[C@H](O)/C=C/CCCCCCCCCCCCC
- H2O (WATER; mnx:WATER), H2O, charge 0, SMILES [H]O[H]

The same reaction in each source database:
- VMH ACER11r: Water + N-acylsphingosine => sphingosine(1+) + R total
- VMH ACER21g: Water + N-acylsphingosine => R total + sphingosine(1+)
- VMH ASAH1: Water + N-acylsphingosine => R total + sphingosine(1+)
